Reaction: Sedoheptulose 7-phosphate <-> D-Glycero-D-manno-heptose 7-phosphate (SABIO-RK)
Pathways: Biosynthesis of nucleotide sugars; Lipopolysaccharide biosynthesis; Metabolic pathways
KEGG Reaction: R05645